Ortholog: Poxviridae serine proteinase inhibitor 2
KEGG ortholog K21537
Symbol: SPI-2

Functional classification
- KEGG Orthology (KO) > Brite Hierarchies > Viral protein families > Viral proteins
- Viral proteins > dsDNA viruses > Poxviridae

References
- Dobbelstein M and Shenk T. Protection against apoptosis by the vaccinia virus SPI-2 (B13R) gene product. J Virol 70:6479-85 (1996) PMID:8709286
- Kettle S et al. Vaccinia virus serpin B13R (SPI-2) inhibits interleukin-1beta-converting enzyme and protects virus-infected cells from TNF- and Fas-mediated apoptosis, but does not prevent IL-1beta-induced fever. J Gen Virol 78 ( Pt 3):677-85 (1997) PMID:9049422
